RBPJL: pathway-derived functional interactions
Reactome functional interaction network. Organism: Homo sapiens.

RBPJL is acted on by [expression control] CTCF.